cln3 (ZFIN:ZDB-GENE-041114-174)
Organism: Danio rerio
Type: Gene Ontology causal activity model

Annotated activities:
- cln3 acts causally upstream of or within axonogenesis [PMID 27327661]
- cln3 acts causally upstream of or within negative regulation of neuron apoptotic process [PMID 27327661]
- cln3 acts causally upstream of or within lysosome organization [PMID 27327661]